Serine/threonine-protein kinase 32B (gene STK32B, UniProt Q9NY57, HMDBP08817, locus 4p16.2); also called YANK2

Organism: Homo sapiens
EC: 2.7.11.1
General function: Involved in protein kinase activity
Specific function: ATP + a protein = ADP + a phosphoprotein
Domains: Pkinase (PF00069)

Associated metabolites
Magnesium; Adenosine triphosphate; ADP

Gene Ontology
Function: catalytic activity; protein serine/threonine kinase activity; protein kinase activity; binding; purine nucleoside binding; adenyl nucleotide binding; nucleoside binding; adenyl ribonucleotide binding; kinase activity; atp binding; transferase activity, transferring phosphorus-containing groups; transferase activity
Process: phosphate metabolic process; cellular metabolic process; protein amino acid phosphorylation; metabolic process; phosphorus metabolic process; phosphorylation

References
PMID 15489334, PMID 12975309, PMID 17344846, PMID 12471243, PMID 10700184